RNA DIRECTED DNA POLYMERASE
Organism: Homo sapiens
Source: DGIdb, category

Members (13):
1. 113, ERVK-10, ERVK-11, ERVK-18, ERVK-19, ERVK-25, ERVK-6, ERVK-7, ERVK-8, ERVK-9, HERVK, POLQ, TERT